SynGO synapse annotation of Cyth1
GO-CAM causal activity model. Organism: Rattus norvegicus.
Rationale: mSec7-1 is a guanine nucleotide exchange factor (GEF). Overexpression of rat msec7-1 in Xenopus neuromuscular junctions causes and increase in the frequency of spontaneous synaptic currents (Fig. 3), without a change in the number of synaptic terminals (data not shown), indicating the the presence of a larger readily releasable pool (Fig. 3). Overexpression of msec7-1 caused an increase in amplitude of the the initial action-potential evoked EPSC. These data indicate a function of msec7-1 in regulating synaptic vesicle exocytosis.. Experimental description: Expression vectors for full length rat msec7-1 were generated

Annotated activities:
1. activity of Cyth1 [cell-based assay, over expression analysis, patch-clamp recording: PMID 9927699]
   part of: presynaptic modulation of chemical synaptic transmission (occurs in neuromuscular junction) [PMID 9927699]

Gene products: Cyth1